methylmalonate-semialdehyde dehydrogenase (CoA acylating)
Rhea reaction RHEA:20804

Enzyme classification: EC 1.2.1.27, methylmalonate-semialdehyde dehydrogenase (CoA acylating)
Equation: 2-methyl-3-oxopropanoate + NAD(+) + CoA + H2O = propanoyl-CoA + hydrogencarbonate + NADH + H(+)
Left side:
- 2-methyl-3-oxopropanoate: CHEBI:57700; formula C4H5O3, charge -1; SMILES CC(C=O)C(=O)[O-]
- NAD(+) [NAD(1−)]: CHEBI:57540; formula C21H26N7O14P2, charge -1; SMILES NC(=O)c1ccc[n+]([C@@H]2O[C@H](COP(=O)([O-])OP(=O)([O-])OC[C@H]3O[C@@H](n4cnc5c(N)ncnc54)[C@H](O)[C@@H]3O)[C@@H](O)[C@H]2O)c1
- CoA [coenzyme A(4−)]: CHEBI:57287; formula C21H32N7O16P3S, charge -4; SMILES CC(C)(COP(=O)([O-])OP(=O)([O-])OC[C@H]1O[C@@H](n2cnc3c(N)ncnc32)[C@H](O)[C@@H]1OP(=O)([O-])[O-])[C@@H](O)C(=O)NCCC(=O)NCCS
- H2O [water]: CHEBI:15377; formula H2O, charge 0; SMILES O
Right side:
- propanoyl-CoA [propionyl-CoA(4−)]: CHEBI:57392; formula C24H36N7O17P3S, charge -4; SMILES CCC(=O)SCCNC(=O)CCNC(=O)[C@H](O)C(C)(C)COP(=O)([O-])OP(=O)([O-])OC[C@H]1O[C@@H](n2cnc3c(N)ncnc32)[C@H](O)[C@@H]1OP(=O)([O-])[O-]
- hydrogencarbonate: CHEBI:17544; formula CHO3, charge -1; SMILES O=C([O-])O
- NADH [NADH(2−)]: CHEBI:57945; formula C21H27N7O14P2, charge -2; SMILES NC(=O)C1=CN([C@@H]2O[C@H](COP(=O)([O-])OP(=O)([O-])OC[C@H]3O[C@@H](n4cnc5c(N)ncnc54)[C@H](O)[C@@H]3O)[C@@H](O)[C@H]2O)C=CC1
- H(+) [hydron]: CHEBI:15378; formula H, charge 1; SMILES [H+]
Reaction SMILES (left to right): CC(C=O)C(=O)[O-].NC(=O)C1=CC=C[N+]([C@@H]2O[C@H](COP(=O)([O-])OP(=O)([O-])OC[C@H]3O[C@@H](N4C=NC5=C4N=CN=C5N)[C@H](O)[C@@H]3O)[C@@H](O)[C@H]2O)=C1.CC(C)(COP(=O)([O-])OP(=O)([O-])OC[C@H]1O[C@@H](N2C=NC3=C2N=CN=C3N)[C@H](O)[C@@H]1OP(=O)([O-])[O-])[C@@H](O)C(=O)NCCC(=O)NCCS.[H]O[H]>>CCC(=O)SCCNC(=O)CCNC(=O)[C@H](O)C(C)(C)COP(=O)([O-])OP(=O)([O-])OC[C@H]1O[C@@H](N2C=NC3=C2N=CN=C3N)[C@H](O)[C@@H]1OP(=O)([O-])[O-].O=C([O-])O.NC(=O)C1=CN([C@@H]2O[C@H](COP(=O)([O-])OP(=O)([O-])OC[C@H]3O[C@@H](N4C=NC5=C4N=CN=C5N)[C@H](O)[C@@H]3O)[C@@H](O)[C@H]2O)C=CC1.[H+]
Status: approved, chemically balanced.
Gene Ontology function: GO:0004491 methylmalonate-semialdehyde dehydrogenase (acylating, NAD+) activity
Cross-references: MetaCyc 1.2.1.27-RXN; KEGG R00922
General form of 2 reaction(s):
- (R)-2-methyl-3-oxopropanoate + NAD(+) + CoA + H2O = propanoyl-CoA + hydrogencarbonate + NADH + H(+) (RHEA:76623)
- (S)-2-methyl-3-oxopropanoate + NAD(+) + CoA + H2O = propanoyl-CoA + hydrogencarbonate + NADH + H(+) (RHEA:76627)

Enzymes curated in Swiss-Prot (52 proteins, 40 organisms):
- Bacillus subtilis (strain 168): iolA, Malonate-semialdehyde dehydrogenase (P42412; physiological direction left-to-right; experimental; PMID:16332250, PMID:21515690, PMID:18310071)
- Bos taurus (Bovine): ALDH6A1, Methylmalonate-semialdehyde/malonate-semialdehyde dehydrogenase [acylating], mitochondrial (Q07536; physiological direction left-to-right; experimental; PMID:8514806)
- Homo sapiens (Human): ALDH6A1, Methylmalonate-semialdehyde/malonate-semialdehyde dehydrogenase [acylating], mitochondrial (Q02252; physiological direction left-to-right; experimental; PMID:23835272)
- Pseudomonas aeruginosa (strain ATCC 15692 / DSM 22644 / CIP 104116 / JCM 14847 / LMG 12228 / 1C / PRS 101 / PAO1): mmsA, Methylmalonate-semialdehyde dehydrogenase [acylating] (P28810; physiological direction left-to-right; experimental; PMID:1339433, PMID:4314598)
- Rattus norvegicus (Rat): Aldh6a1, Methylmalonate-semialdehyde/malonate-semialdehyde dehydrogenase [acylating], mitochondrial (Q02253; physiological direction left-to-right; experimental; PMID:2768248)
- Aedes aegypti (Yellowfever mosquito) (Culex aegypti): AAEL001134, Probable methylmalonate-semialdehyde/malonate-semialdehyde dehydrogenase [acylating], mitochondrial (Q17M80; physiological direction left-to-right; by similarity)
- Anopheles gambiae (African malaria mosquito): AGAP002499, Probable methylmalonate-semialdehyde/malonate-semialdehyde dehydrogenase [acylating], mitochondrial (Q7QC84; physiological direction left-to-right; by similarity)
- Arabidopsis thaliana (Mouse-ear cress): ALDH6B2, Methylmalonate-semialdehyde dehydrogenase [acylating], mitochondrial (Q0WM29)
- Bacillus anthracis: iolA2, Malonate-semialdehyde dehydrogenase 2 (Q81QB6; physiological direction left-to-right; by sequence model); iolA1, Malonate-semialdehyde dehydrogenase 1 (Q81QR5; physiological direction left-to-right; by sequence model)
- Bacillus cereus (strain AH187): iolA, Malonate-semialdehyde dehydrogenase (B7HR31; physiological direction left-to-right; by sequence model)
- Bacillus cereus (strain ATCC 10987 / NRS 248): iolA, Malonate-semialdehyde dehydrogenase (Q738L2; physiological direction left-to-right; by sequence model)
- Bacillus cereus (strain ATCC 14579 / DSM 31 / CCUG 7414 / JCM 2152 / NBRC 15305 / NCIMB 9373 / NCTC 2599 / NRRL B-3711): iolA, Malonate-semialdehyde dehydrogenase (Q81DR5; physiological direction left-to-right; by sequence model)
- Bacillus cereus (strain B4264): iolA, Malonate-semialdehyde dehydrogenase (B7H597; physiological direction left-to-right; by sequence model)
- Bacillus cereus (strain G9842): iolA, Malonate-semialdehyde dehydrogenase (B7IW48; physiological direction left-to-right; by sequence model)
- Bacillus cereus (strain Q1): iolA, Malonate-semialdehyde dehydrogenase (B9IZZ7; physiological direction left-to-right; by sequence model)
- Bacillus cereus (strain ZK / E33L): iolA3, Malonate-semialdehyde dehydrogenase 3 (Q4V1F6; physiological direction left-to-right; by sequence model); iolA2, Malonate-semialdehyde dehydrogenase 2 (Q63B74; physiological direction left-to-right; by sequence model); iolA1, Malonate-semialdehyde dehydrogenase 1 (Q63BL0; physiological direction left-to-right; by sequence model)
- Bacillus cytotoxicus (strain DSM 22905 / CIP 110041 / 391-98 / NVH 391-98): iolA, Malonate-semialdehyde dehydrogenase (A7GPH3; physiological direction left-to-right; by sequence model)
- Bacillus licheniformis (strain ATCC 14580 / DSM 13 / JCM 2505 / CCUG 7422 / NBRC 12200 / NCIMB 9375 / NCTC 10341 / NRRL NRS-1264 / Gibson 46): iolA2, Malonate-semialdehyde dehydrogenase 2 (Q65D00; physiological direction left-to-right; by sequence model); iolA1, Malonate-semialdehyde dehydrogenase 1 (Q65IX1; physiological direction left-to-right; by sequence model)
- Bacillus mycoides (strain KBAB4) (Bacillus weihenstephanensis): iolA1, Malonate-semialdehyde dehydrogenase 1 (A9VF06; physiological direction left-to-right; by sequence model); iolA2, Malonate-semialdehyde dehydrogenase 2 (A9VMS6; physiological direction left-to-right; by sequence model)
- Bacillus pumilus (strain SAFR-032): iolA, Malonate-semialdehyde dehydrogenase (A8FDV4; physiological direction left-to-right; by sequence model)
- Bacillus subtilis subsp. natto: iolA, Malonate-semialdehyde dehydrogenase (A7BJC4; physiological direction left-to-right; by sequence model)
- Bacillus thuringiensis (strain Al Hakam): iolA1, Malonate-semialdehyde dehydrogenase 1 (A0RDW1; physiological direction left-to-right; by sequence model); iolA2, Malonate-semialdehyde dehydrogenase 2 (A0REB5; physiological direction left-to-right; by sequence model)
- Bacillus thuringiensis subsp. konkukian (strain 97-27): iolA2, Malonate-semialdehyde dehydrogenase 2 (Q6HIK3; physiological direction left-to-right; by sequence model); iolA1, Malonate-semialdehyde dehydrogenase 1 (Q6HJ19; physiological direction left-to-right; by sequence model)
- Bacillus velezensis (strain DSM 23117 / BGSC 10A6 / LMG 26770 / FZB42) (Bacillus amyloliquefaciens subsp. plantarum): iolA, Malonate-semialdehyde dehydrogenase (A7ZAI1; physiological direction left-to-right; by sequence model)
- Caenorhabditis elegans: alh-8, Probable methylmalonate-semialdehyde/malonate-semialdehyde dehydrogenase [acylating], mitochondrial (P52713; physiological direction left-to-right; by similarity)
- Dictyostelium discoideum (Social amoeba): mmsdh, Probable methylmalonate-semialdehyde/malonate-semialdehyde dehydrogenase [acylating], mitochondrial (Q54I10; physiological direction left-to-right; by similarity)
- Drosophila melanogaster (Fruit fly): CG17896, Probable methylmalonate-semialdehyde/malonate-semialdehyde dehydrogenase [acylating], mitochondrial (Q7KW39; physiological direction left-to-right; by similarity)
- Drosophila pseudoobscura pseudoobscura (Fruit fly): GA14712, Probable methylmalonate-semialdehyde/malonate-semialdehyde dehydrogenase [acylating], mitochondrial (Q29HB2; physiological direction left-to-right; by similarity)
- Geobacillus kaustophilus (strain HTA426): iolA3, Malonate-semialdehyde dehydrogenase 3 (Q5KYK0; physiological direction left-to-right; by sequence model); iolA2, Malonate-semialdehyde dehydrogenase 2 (Q5KYR4; physiological direction left-to-right; by sequence model); iolA1, Malonate-semialdehyde dehydrogenase 1 (Q5L025; physiological direction left-to-right; by sequence model)
- Geobacillus thermodenitrificans (strain NG80-2): iolA1, Malonate-semialdehyde dehydrogenase 1 (A4IPB2; physiological direction left-to-right; by sequence model); iolA2, Malonate-semialdehyde dehydrogenase 2 (A4IPF5; physiological direction left-to-right; by sequence model)
- Halalkalibacterium halodurans (strain ATCC BAA-125 / DSM 18197 / FERM 7344 / JCM 9153 / C-125) (Bacillus halodurans): iolA, Malonate-semialdehyde dehydrogenase (Q9KAH5; physiological direction left-to-right; by sequence model)
- Lacticaseibacillus casei (Lactobacillus casei): iolA, Malonate-semialdehyde dehydrogenase (A5YBJ3; physiological direction left-to-right; by sequence model)
- Listeria innocua serovar 6a (strain ATCC BAA-680 / CLIP 11262): iolA, Malonate-semialdehyde dehydrogenase (Q92EQ7; physiological direction left-to-right; by sequence model)
- Listeria monocytogenes serotype 4a (strain HCC23): iolA, Malonate-semialdehyde dehydrogenase (B8DCT8; physiological direction left-to-right; by sequence model)
- Listeria monocytogenes serotype 4b (strain CLIP80459): iolA, Malonate-semialdehyde dehydrogenase (C1KZ99; physiological direction left-to-right; by sequence model)
- Listeria monocytogenes serotype 4b (strain F2365): iolA, Malonate-semialdehyde dehydrogenase (Q723T1; physiological direction left-to-right; by sequence model)
- Listeria monocytogenes serovar 1/2a (strain ATCC BAA-679 / EGD-e): iolA, Malonate-semialdehyde dehydrogenase (Q8Y9Y4; physiological direction left-to-right; by sequence model)
- Mus musculus (Mouse): Aldh6a1, Methylmalonate-semialdehyde/malonate-semialdehyde dehydrogenase [acylating], mitochondrial (Q9EQ20; physiological direction left-to-right; by similarity)
- Oceanobacillus iheyensis (strain DSM 14371 / CIP 107618 / JCM 11309 / KCTC 3954 / HTE831): iolA2, Malonate-semialdehyde dehydrogenase 2 (Q8EMV4; physiological direction left-to-right; by sequence model); iolA1, Malonate-semialdehyde dehydrogenase 1 (Q8ES27; physiological direction left-to-right; by sequence model)
- Shouchella clausii (strain KSM-K16) (Alkalihalobacillus clausii): iolA2, Malonate-semialdehyde dehydrogenase 2 (Q5WH11; physiological direction left-to-right; by sequence model); iolA1, Malonate-semialdehyde dehydrogenase 1 (Q5WKZ1; physiological direction left-to-right; by sequence model)

Literature: PMID:16332250, PMID:15272169
